# Nr5a1, nuclear receptor subfamily 5, group A, member 1 (Rattus norvegicus)

Lipid-related gene in the LIPID MAPS Proteome Database (LMP012800). Gene ID 83826. UniProt P50569.

Synonyms: Sf-1; Ad4bp; Ftzf1; Ad4BP/SF-1;
Alternate names: steroidogenic factor 1; STF-1; adrenal 4-binding protein; fushi tarazu factor homolog 1; steroid hormone receptor Ad4BP;
Map Location: 3q11
Summary: transcription factor; essential for adrenal and gonadal development [RGD, Feb 2006]
Function: Transcriptional activator. Seems to be essential for sexual differentiation and formation of the primary steroidogenic tissues. Binds to the Ad4 site found in the promoter region of steroidogenic P450 genes such as CYP11A, CYP11B and CYP21B. Also regulates the AMH/Muellerian inhibiting substance gene as well as the AHCH and STAR genes. 5'-YCAAGGYC-3' and 5'-RRAGGTCA-3' are the consensus sequences for the recognition by NR5A1. The SFPQ-NONO- NR5A1 complex binds to the CYP17 promoter and regulates basal and cAMP-dependent transcriptional avtivity. Binds phosphatidylcholine and phospholipids with a phosphatidylinositol (PI) headgroup, in particular PI(3,4)P2 and PI(3,4,5)P3. Activated by the phosphorylation of NR5A1 by HIPK3 leading to increased steroidogenic gene expression upon cAMP signaling pathway stimulation (By similarity)
Ptm: Acetylation stimulates the transcriptional activity
Ptm: Phosphorylated on Ser-203 by CDK7. This phosphorylation promotes transcriptional activity (By similarity)
Ptm: Sumoylation reduces CDK7-mediated phosophorylation on Ser- 203
Similarity: Belongs to the nuclear hormone receptor family. NR5 subfamily
Similarity: Contains 1 nuclear receptor DNA-binding domain
Subcellular Location: Nucleus.
Subunit: Binds DNA as a monomer (By similarity). Part of a complex consisting of SFPQ, NONO and NR5A1. Interacts with NR0B2, NCOA2 and PPARGC1A. Interacts with DGKQ and CDK7. Binds to and activated by HIPK3 (By similarity)
Reactome pathways: Gene Expression; Generic Transcription Pathway; Nuclear Receptor transcription pathway
GO function: RNA polymerase II distal enhancer sequence-specific DNA binding transcription factor activity (IEA); chromatin binding (IEA); double-stranded DNA binding (IDA); ligand-activated sequence-specific DNA binding RNA polymerase II transcription factor activity (NAS); phospholipid binding (IEA); sequence-specific DNA binding (IDA); sequence-specific DNA binding transcription factor activity (IMP); steroid hormone receptor activity (IEA); zinc ion binding (IEA)
GO process: adrenal gland development (IEA); cell differentiation (IEA); female gonad development (IEP); hormone metabolic process (IEA); intracellular receptor signaling pathway (NAS); luteinization (IEA); maintenance of protein location in nucleus (IEA); male gonad development (IEA); multicellular organismal aging (IEA); negative regulation of female gonad development (IEA); positive regulation of male gonad development (IEA); positive regulation of transcription from RNA polymerase II promoter (IEA); tissue development (IEA); transcription from RNA polymerase II promoter (IMP)
GO component: nucleus (IDA)
Domains: Nuclear hormone receptor, ligand-binding; Nuclear hormone receptor, ligand-binding, core; Steroid hormone receptor; Steroidogenic_factor_1; Zinc finger, NHR/GATA-type; Zinc finger, nuclear hormone receptor-type